Organism: Homo sapiens

Receptors in cell-cell communication lists:
JAK2 (Tyrosine-protein kinase JAK2): listed by Cellinker (via LIANA)
KIR2DL5A (Killer cell immunoglobulin-like receptor 2DL5A): listed by Cellinker (via LIANA)

Ligand: LEPR
Protein name: Leptin receptor